Protein: JAM3 (junctional adhesion molecule 3)
Organism: Homo sapiens
Source: PhosphoSitePlus regulatory sites
Protein type: Cell adhesion; Membrane protein, integral
UniProt: Q9BX67

Modified sites with a known effect (2):
- S281 phosphorylation: NNKQDGEsYKNPGKP | function: intracellular localization | note: cell-cell contact region,  S-palmitoylation of JAM3 is independent of JAM3 phosphorylation on Ser281 | PMID 28196865
- K283 ubiquitylation: KQDGESYkNPGKPDG | function: protein degradation; receptor recycling, altered | process: cell motility, induced | PMID 31790392
